SynGO synapse annotation of Rps27
Organism: Mus musculus
Type: Gene Ontology causal activity model
Rationale: 14/5/2018 Pim rule: NAS_CPLX_2 rationale: Polyribosomes are present in dendritic spines (PMID:12165474, electron microscopy). The ribosome is the central holoenzyme in the process of "translation (GO:0006412)". RS27 is a generally accepted constituent of the ribosome that together with other ribosomal subunits contributes to the intrinsic activity of the ribosomal complex.. No functions of RS27 are known independent from the ribosomal complex. Inference to term "translation (GO:0006412)" occurs_in "postsynapse (GO:0098794:)" is trivial. C_ref CC: PMID:12165474 (dendritic spine head) P_inf CC: SynGO ID #3656 Complex membership: RS27 protein is a fixed member of the 40S ribosomal subunit complex. - Shown in crystal structure (PMID:28138070, Fig.1, name:es27) - GO annotations to "structural constituent of ribosome (GO:0003735)" (ISO and IEA). Experimental description: Title: "Comparative Study of Human and Mouse Postsynaptic Proteomes Finds High Compositional Conservation and Abundance Differences for Key Synaptic Proteins"

Annotated activities:
1. activity of Rps27 [author statement without traceable support, cell fractionation, mass spectrometry: PMID 23071613]
   part of: translation at postsynapse (occurs in cerebral cortex) [PMID 23071613]

Gene products: Rps27